# L1TD1
Organism: Homo sapiens

Complexes listed under this subunit:
1. L1TD1 x2 [PDB; PDB:2lr6, PDB:3soo]